IGFBP1 (Homo sapiens): relations recorded in PhosphoSitePlus

IGFBP1 has its phosphorylation controlled by CSNK2A1 [PMID 7678248, 7683525, 18772238, 19193607, 19731965, 19765076 and 16 more]; PRKACA [PMID 7678248, 7683525, 18772238, 19193607, 19731965, 19765076 and 16 more]; PRKCA [PMID 7678248, 7683525, 18772238, 19193607, 19731965, 19765076 and 16 more].